Reaction: 5-methoxytryptamine + O2 + H2O = NH4(+) + H2O2 + 5-methoxyindoleacetaldehyde
Mass and charge balanced.
Compounds:
- 5-methoxytryptamine (MNXM6360; chebi:166874), C11H15N2O, charge 1, SMILES COC1=CC=C2NC=C(CC[NH3+])C2=C1
- O2 (MNXM735438; chebi:15379), O2, charge 0, SMILES O=O
- H2O (WATER; mnx:WATER), H2O, charge 0, SMILES [H]O[H]
- NH4(+) (MNXM729302; chebi:28938), H4N, charge 1, SMILES [H][N+]([H])([H])[H]
- H2O2 (MNXM732620; chebi:16240), H2O2, charge 0, SMILES [H]OO[H]
- 5-methoxyindoleacetaldehyde (MNXM8174; chebi:166541), C11H11NO2, charge 0, SMILES COC1=CC2=C(C=C1)NC=C2CC=O

The same reaction in each source database:
- MetaCyc: 5-methoxytryptamine + H2O + dioxygen => 5-methoxyindoleacetaldehyde + ammonium + hydrogen peroxide
- Rhea: 5-methoxytryptamine + O2 + H2O = 5-methoxyindoleacetaldehyde + H2O2 + NH4(+)
- ModelSEED: H2O + O2 + 5-MeOT = NH3 + H2O2 + 5-methoxyindoleacetaldehyde
- ModelSEED: H2O + O2 + 5-MeOT = H2O2 + NH4+ + 5-methoxyindoleacetaldehyde

Names: 5-methoxytryptamine oxidase; RXN-11067.c; monoamine oxidase
EC numbers: 1.4.3.4 (monoamine oxidase)
Source identifiers: MetaCyc RXN-11067, Rhea 59600, ModelSEED rxn21368, ModelSEED rxn46996
MetaNetX MNXR116681
